Reactions of EC class 3.6.2 outside named pathways (BKMS-react)

1. bis(p-nitrophenyl)phosphate + H2O = p-nitrophenol + p-nitrophenylphosphate
   enzyme: adenylylsulfatase (EC 3.6.2.1)
   note: natural substrates
   ids: MetaCyc RXN0-1261; SABIO-RK 6769; BRENDA BS165380